Molybdopterin biosynthesis in Methanothermobacter thermautotrophicus (strain ATCC 29096 / DSM 1053 / JCM 10044 / NBRC 100330 / Delta H) (Methanobacterium thermoautotrophicum)

Class: Cofactor biosynthesis

Member: Probable GTP 3',8-cyclase, gene moaA (MTH_1550), UniProt O27593, EC 4.1.99.22
  GTP + AH2 + S-adenosyl-L-methionine = (8S)-3',8-cyclo-7,8-dihydroguanosine 5'-triphosphate + 5'-deoxyadenosine + L-methionine + A + H(+) [RHEA:49576]
  Cofactors: [4Fe-4S] cluster
  Function: Catalyzes the cyclization of GTP to (8S)-3',8-cyclo-7,8-dihydroguanosine 5'-triphosphate.
  Evidence for the pathway: by sequence model
Member: Probable cyclic pyranopterin monophosphate synthase accessory protein, gene moaC (MTH_809), UniProt O26900
  Function: Together with MoaA, is involved in the conversion of 5'-GTP to cyclic pyranopterin monophosphate (cPMP or molybdopterin precursor Z).
  Evidence for the pathway: by sequence model
